Type: protein
Organism: Homo sapiens

Targets:
1. [this protein] up-regulates TEK by binding. PMID 9204896
2. [this protein] up-regulates TIE1 by binding. PMID 11172728
3. [this protein] increases the expression of MYH1 by transcriptional regulation (indirect). PMID 26042050
4. [this protein] increases the expression of MYH2 by transcriptional regulation (indirect). PMID 26042050
5. [this protein] increases the expression of MYOD1 by transcriptional regulation (indirect). PMID 26042050
6. [this protein] increases the expression of MYOG by transcriptional regulation (indirect). PMID 26042050

Regulator: ANGPT1
Identifier: Q15389
Protein name: Angiopoietin-1